Pathway figure: Mitochondria as disease-relevant organelles in rheumatoid arthritis
Paper: Mitochondria as disease-relevant organelles in rheumatoid arthritis. Cornelia M Weyand, et al. Clin Exp Immunol. 2023 Mar;211(3):208-223. PMC10038327, F4
Possible Homo sapiens genes, matched automatically to the figure's text: SLC2A1, C3, SLC1A5, GLUD1, RFX5, SLC16A3, STAT3, CCL18

Caption: Mitochondria in RA macrophages. Synovial tissue Mφ (STM) are a highly heterogeneous population in terms of mitochondrial activity, metabolic networks, and functional commitment. MERTKhi pro-resolving STM are committed to highly active oxidative phosphorylation (OXPHOS), based on the elevated expression of mitochondria-encoded ETC subunit genes. Conversely, pro-inflammatory STM, which mostly lack MERTK, upregulate glucose and lactate transporters and rely more on glycolysis and the pentose phosphate pathway for energy supply. Pro-inflammatory Mφ upregulate the glycolytic enzyme pyruvate kinase M2 (PKM2) to feed pyruvate into the mitochondria, generate ample ATP as well as ROS. PKM2 is sensitive to ROS-imposed structural changes and transitions into the nucleus to function as a driver of pro-inflammatory cytokines and tissue-injurious enzymes. Hyperactive mitochondria form membrane interaction sites with the ER, so-called MAMs, that support calcium exchange, sustaining high metabolic and functional activity of RA Mφ. Mφ that are functionally active in the synovial tissue environment need to be able to adapt to the harsh conditions of the tissue niche: a hypoxic, glucose deplete microenvironment. RA Mφ adjust to the bioenergetic conditions in synovial tissue by upregulating the transcription factor RFX5. RFX5 target genes include the enzyme glutamate dehydrogenase 1 (GLUD1), which allows the cells to metabolize glutamate into alpha-ketoglutarate and fuel the TCA cycle. In parallel, RFX5 controls the density of HLA-DR molecules on the cell surface, guiding the cells’ antigen-presenting function. RFX5 is induced by the small cytokine CCL18 and functions as a potent coordinator of antigen-presenting capabilities and successful survival in a glucose deplete environment
